One subsystem of iJO1366, a genome-scale metabolic model of Escherichia coli str. K-12 substr. MG1655: 270 reactions and 7 genes (part 1 of 2).

1. (R)-Propane-1,2-diol transport via diffusion (extracellular to periplasm)
   (R)-Propane-1,2-diol [extracellular space] ⇌ (R)-Propane-1,2-diol [periplasm]
   Genes: phoE or ompF or ompN or ompC

2. (S)-Propane-1,2-diol transport via diffusion (extracellular to periplasm)
   (S)-Propane-1,2-diol [extracellular space] ⇌ (S)-Propane-1,2-diol [periplasm]
   Genes: phoE or ompF or ompN or ompC

3. 23cAMP transport via diffusion (extracellular to periplasm)
   2',3'-Cyclic AMP [extracellular space] ⇌ 2',3'-Cyclic AMP [periplasm]
   Genes: phoE or ompF or ompN or ompC

4. 23cCMP transport via diffusion (extracellular to periplasm)
   2',3'-Cyclic CMP [extracellular space] ⇌ 2',3'-Cyclic CMP [periplasm]
   Genes: phoE or ompF or ompN or ompC

5. 23cGMP transport via diffusion (extracellular to periplasm)
   2',3'-Cyclic GMP [extracellular space] ⇌ 2',3'-Cyclic GMP [periplasm]
   Genes: phoE or ompF or ompN or ompC

6. 23cUMP transport via diffusion (extracellular to periplasm)
   2',3'-Cyclic UMP [extracellular space] ⇌ 2',3'-Cyclic UMP [periplasm]
   Genes: phoE or ompF or ompN or ompC

7. 2,3-diaminopropionate transport via diffusion
   2,3-diaminopropionate [extracellular space] ⇌ 2,3-diaminopropionate [periplasm]
   Genes: phoE or ompF or ompN or ompC

8. Meso-2,6-Diaminoheptanedioate transport via diffusion (extracellular to periplasm)
   Meso-2,6-Diaminoheptanedioate [extracellular space] ⇌ Meso-2,6-Diaminoheptanedioate [periplasm]
   Genes: phoE or ompF or ompN or ompC

9. Dihydroxyphenylacetaldehyde transport via diffusion (extracellular to periplasm)
   3,4-Dihydroxyphenylacetaldehyde [extracellular space] ⇌ 3,4-Dihydroxyphenylacetaldehyde [periplasm]
   Genes: phoE or ompF or ompN or ompC

10. 3AMP transport via diffusion (extracellular to periplasm)
   3 AMP [extracellular space] ⇌ 3 AMP [periplasm]
   Genes: phoE or ompF or ompN or ompC

11. 3CMP transport via diffusion (extracellular to periplasm)
   3 CMP [extracellular space] ⇌ 3 CMP [periplasm]
   Genes: phoE or ompF or ompN or ompC

12. 3GMP transport via diffusion (extracellular to periplasm)
   Guanosine 3 phosphate [extracellular space] ⇌ Guanosine 3 phosphate [periplasm]
   Genes: ompF or ompN or ompC or phoE

13. 5-Methylthio-D-ribose transport via proton diffusion (extracellular to periplasm)
   5-Methylthio-D-ribose [extracellular space] ⇌ 5-Methylthio-D-ribose [periplasm]
   Genes: ompN or ompF or ompC or phoE

14. 4-aminobutyrate transport via diffusion (extracellular to periplasm)
   4-Aminobutanoate [extracellular space] ⇌ 4-Aminobutanoate [periplasm]
   Genes: phoE or ompF or ompN or ompC

15. 3-hydroxypropionate transport via diffusion (extracellular to periplasm)
   3-Hydroxypropanoate [extracellular space] ⇌ 3-Hydroxypropanoate [periplasm]
   Genes: ompN or ompF or ompC or phoE

16. Acetoacetate transport via diffusion (extracellular to periplasm)
   Acetoacetate [extracellular space] ⇌ Acetoacetate [periplasm]
   Genes: phoE or ompF or ompN or ompC

17. Acetaldehyde transport via diffusion (extracellular to periplasm)
   Acetaldehyde [extracellular space] ⇌ Acetaldehyde [periplasm]
   Genes: phoE or ompF or ompN or ompC

18. N-acetyl-D-galactosamine 1-phosphate transport via diffusion (extracellular to periplasm)
   N-Acetyl-D-galactosamine 1-phosphate [extracellular space] ⇌ N-Acetyl-D-galactosamine 1-phosphate [periplasm]
   Genes: phoE or ompF or ompN or ompC

19. N-acetyl-D-galactosamine transport via diffusion (extracellular to periplasm)
   N-Acetyl-D-galactosamine [extracellular space] ⇌ N-Acetyl-D-galactosamine [periplasm]
   Genes: phoE or ompF or ompN or ompC

20. N-acetyl-D-glucosamine 1-phosphate transport via diffusion (extracellular to periplasm)
   N-Acetyl-D-glucosamine 1-phosphate [extracellular space] ⇌ N-Acetyl-D-glucosamine 1-phosphate [periplasm]
   Genes: phoE or ompF or ompN or ompC

21. N-Acetyl-D-glucosamine transport via diffusion (extracellular to periplasm)
   N-Acetyl-D-glucosamine [extracellular space] ⇌ N-Acetyl-D-glucosamine [periplasm]
   Genes: phoE or ompF or ompN or ompC

22. N-acetyl-D-mannosamine transport via diffusion (extracellular to periplasm)
   N-Acetyl-D-mannosamine [extracellular space] ⇌ N-Acetyl-D-mannosamine [periplasm]
   Genes: phoE or ompF or ompN or ompC

23. N-acetylmuramate transport via diffusion (extracellular to periplasm)
   N-Acetylmuramate [extracellular space] → N-Acetylmuramate [periplasm]
   Genes: phoE or ompF or ompN or ompC

24. LalaDgluMdap (tripeptide) transport via diffusion (extracellular to periplasm)
   L-alanine-D-glutamate-meso-2,6-diaminoheptanedioate [extracellular space] ⇌ L-alanine-D-glutamate-meso-2,6-diaminoheptanedioate [periplasm]
   Genes: phoE or ompF or ompN or ompC

25. 3UMP transport via diffusion (extracellular to periplasm)
   3 UMP [extracellular space] ⇌ 3 UMP [periplasm]
   Genes: phoE or ompF or ompN or ompC

26. 4-hydroxyphenylacetaldehyde transport via diffusion (extracellular to periplasm)
   4-Hydroxyphenylacetaldehyde [extracellular space] ⇌ 4-Hydroxyphenylacetaldehyde [periplasm]
   Genes: phoE or ompF or ompN or ompC

27. LalaDgluMdapDala (pentapeptide) transport via diffusion (extracellular to periplasm)
   L-alanine-D-glutamate-meso-2,6-diaminoheptanedioate-D-alanine [extracellular space] ⇌ L-alanine-D-glutamate-meso-2,6-diaminoheptanedioate-D-alanine [periplasm]
   Genes: phoE or ompF or ompN or ompC

28. 5-Dehydro-D-gluconate transport via diffusion (extracellular to periplasm)
   5-Dehydro-D-gluconate [extracellular space] ⇌ 5-Dehydro-D-gluconate [periplasm]
   Genes: phoE or ompF or ompC or ompN

29. Agmatine transport via diffusion (extracellular to periplasm)
   Agmatine [extracellular space] ⇌ Agmatine [periplasm]
   Genes: phoE or ompF or ompN or ompC

30. O-Acetyl-L-serine transport via diffusion (extracellular to periplasm)
   O-Acetyl-L-serine [extracellular space] ⇌ O-Acetyl-L-serine [periplasm]
   Genes: ompN or ompC or phoE or ompF

31. Acetate transport via diffusion (extracellular to periplasm)
   Acetate [extracellular space] ⇌ Acetate [periplasm]
   Genes: phoE or ompF or ompN or ompC

32. Alpha-ketoglutarate transport via diffusion (extracellular to periplasm)
   2-Oxoglutarate [extracellular space] ⇌ 2-Oxoglutarate [periplasm]
   Genes: phoE or ompF or ompN or ompC

33. Adenine transport via diffusion (extracellular to periplasm)
   Adenine [extracellular space] ⇌ Adenine [periplasm]
   Genes: phoE or ompF or ompN or ompC

34. D-alanyl-D-alanine (DalaDala) transport via diffusion (extracellular to periplasm)
   D-Alanyl-D-alanine [extracellular space] ⇌ D-Alanyl-D-alanine [periplasm]
   Genes: phoE or ompF or ompN or ompC

35. L-alanine transport via diffusion (extracellular to periplasm)
   L-Alanine [extracellular space] ⇌ L-Alanine [periplasm]
   Genes: phoE or ompF or ompN or ompC

36. Allantoin transport via diffusion (extracellular to periplasm)
   Allantoin [extracellular space] ⇌ Allantoin [periplasm]
   Genes: phoE or ompF or ompN or ompC

37. Allose transport via diffusion (extracellular to periplasm)
   D-Allose [extracellular space] ⇌ D-Allose [periplasm]
   Genes: phoE or ompF or ompN or ompC

38. L-ascorbate transport via diffusion (extracellular to periplasm)
   L-Ascorbate [extracellular space] ⇌ L-Ascorbate [periplasm]
   Genes: phoE or ompF or ompN or ompC

39. L-asparagine transport via diffusion (extracellular to periplasm)
   L-Asparagine [extracellular space] ⇌ L-Asparagine [periplasm]
   Genes: phoE or ompF or ompN or ompC

40. Arsenite transport via diffusion (extracellular to periplasm)
   Arsenite [extracellular space] ⇌ Arsenite [periplasm]
   Genes: phoE or ompF or ompN or ompC

41. AMP transport via diffusion (extracellular to periplasm)
   AMP [extracellular space] ⇌ AMP [periplasm]
   Genes: ompC or ompF or ompN or phoE

42. GlcNAc-anhMurNAc transport via diffusion (extracellular to periplasm)
   N-Acetyl-D-glucosamine(anhydrous)N-Acetylmuramic acid [extracellular space] ⇌ N-Acetyl-D-glucosamine(anhydrous)N-Acetylmuramic acid [periplasm]
   Genes: phoE or ompF or ompN or ompC

43. L-aspartate transport via diffusion (extracellular to periplasm)
   L-Aspartate [extracellular space] ⇌ L-Aspartate [periplasm]
   Genes: phoE or ompF or ompN or ompC

44. Cadmium (Cd+2) transport via diffusion (extracellular to periplasm)
   Cadmium [extracellular space] ⇌ Cadmium [periplasm]
   Genes: phoE or ompF or ompN or ompC

45. Beta-alanine transport via diffusion (extracellular to periplasm)
   Beta-Alanine [extracellular space] ⇌ Beta-Alanine [periplasm]
   Genes: phoE or ompF or ompN or ompC

46. Biotin transport via diffusion (extracellular to periplasm)
   Biotin [extracellular space] ⇌ Biotin [periplasm]
   Genes: ompC or ompN or phoE or ompF

47. Butanesulfonate transport via diffusion (extracellular to periplasm)
   Butanesulfonate [extracellular space] ⇌ Butanesulfonate [periplasm]
   Genes: phoE or ompF or ompN or ompC

48. L-Cysteinylglycine transport via diffusion (extracellular to periplasm)
   Cys Gly [extracellular space] ⇌ Cys Gly [periplasm]
   Genes: phoE or ompF or ompN or ompC

49. Choline transport via diffusion (extracellular to periplasm)
   Choline [extracellular space] ⇌ Choline [periplasm]
   Genes: phoE or ompF or ompN or ompC

50. Butyrate transport via diffusion (extracellular to periplasm)
   Butyrate (n-C4:0) [extracellular space] ⇌ Butyrate (n-C4:0) [periplasm]
   Genes: phoE or ompF or ompN or ompC

51. Calcium (Ca+2) transport via diffusion (extracellular to periplasm), EC 3.6.3.8
   Calcium [extracellular space] ⇌ Calcium [periplasm]
   Genes: phoE or ompF or ompN or ompC

52. Chitobiose transport via diffusion (extracellular to periplasm)
   N,N'-diacetylchitobiose [extracellular space] ⇌ N,N'-diacetylchitobiose [periplasm]
   Genes: ompC or ompF or ompN or phoE

53. Citrate transport via diffusion (extracellular to periplasm)
   Citrate [extracellular space] ⇌ Citrate [periplasm]
   Genes: phoE or ompF or ompN or ompC

54. Chloride (Cl-1) transport via diffusion (extracellular to periplasm)
   Chloride [extracellular space] ⇌ Chloride [periplasm]
   Genes: phoE or ompF or ompN or ompC

55. CMP transport via diffusion (extracellular to periplasm)
   CMP [extracellular space] ⇌ CMP [periplasm]
   Genes: phoE or ompF or ompN or ompC

56. Chloramphenicol transport via diffusion (extracellular to periplasm)
   Chloramphenicol [extracellular space] ⇌ Chloramphenicol [periplasm]
   Genes: ompN or ompC or ompF or phoE

57. CO2 transport via diffusion (extracellular to periplasm)
   CO2 [extracellular space] ⇌ CO2 [periplasm]
   Genes: phoE or ompF or ompN or ompC

58. Cobalt (Co+2) transport via diffusion (extracellular to periplasm)
   Co2+ [extracellular space] ⇌ Co2+ [periplasm]
   Genes: phoE or ompF or ompN or ompC

59. Cyanide transport via diffusion (extracellular to periplasm)
   Hydrogen cyanide [extracellular space] ⇌ Hydrogen cyanide [periplasm]
   Genes: phoE or ompF or ompN or ompC

60. Cyanate transport via diffusion (extracellular to periplasm)
   Cyanate [extracellular space] ⇌ Cyanate [periplasm]
   Genes: phoE or ompF or ompN or ompC

61. D-cysteine transport via diffusion (extracellular to periplasm)
   D-Cysteine [extracellular space] ⇌ D-Cysteine [periplasm]
   Genes: phoE or ompF or ompN or ompC

62. L-cysteine transport via diffusion (extracellular to periplasm)
   L-Cysteine [extracellular space] ⇌ L-Cysteine [periplasm]
   Genes: phoE or ompF or ompN or ompC

63. D-carnitine transport via diffusion (extracellular to periplasm)
   D-Carnitine [extracellular space] ⇌ D-Carnitine [periplasm]
   Genes: ompN or ompC or ompF or phoE

64. L-carnitine transport via diffusion (extracellular to periplasm)
   L-Carnitine [extracellular space] ⇌ L-Carnitine [periplasm]
   Genes: phoE or ompF or ompN or ompC

65. Cytidine transport via diffusion (extracellular to periplasm)
   Cytidine [extracellular space] ⇌ Cytidine [periplasm]
   Genes: phoE or ompF or ompN or ompC

66. Cytosine transport via diffusion (extracellular to periplasm)
   Cytosine [extracellular space] ⇌ Cytosine [periplasm]
   Genes: phoE or ompF or ompN or ompC

67. D-lactate transport via diffusion (extracellular to periplasm)
   D-Lactate [extracellular space] ⇌ D-Lactate [periplasm]
   Genes: phoE or ompF or ompN or ompC

68. Copper (Cu+2) transport via diffusion (extracellular to periplasm)
   Copper [extracellular space] ⇌ Copper [periplasm]
   Genes: ompC or phoE or ompF or ompN

69. Copper (Cu+1) transport via diffusion (extracellular to periplasm)
   Cu+ [extracellular space] ⇌ Cu+ [periplasm]
   Genes: phoE or ompF or ompN or ompC

70. D-Alanine transport via diffusion (extracellular to periplasm)
   D-Alanine [extracellular space] ⇌ D-Alanine [periplasm]
   Genes: phoE or ompF or ompN or ompC

71. DAMP transport via diffusion (extracellular to periplasm)
   DAMP [extracellular space] ⇌ DAMP [periplasm]
   Genes: phoE or ompF or ompN or ompC

72. 2-dehydro-3-deoxy-D-gluconate transport via diffusion (extracellular to periplasm)
   2-Dehydro-3-deoxy-D-gluconate [extracellular space] ⇌ 2-Dehydro-3-deoxy-D-gluconate [periplasm]
   Genes: ompF or ompN or ompC or phoE

73. 1,5-Diaminopentane transport via diffusion (extracellular to periplasm)
   1,5-Diaminopentane [extracellular space] ⇌ 1,5-Diaminopentane [periplasm]
   Genes: phoE or ompF or ompN or ompC

74. DGMP transport via diffusion (extracellular to periplasm)
   DGMP [extracellular space] ⇌ DGMP [periplasm]
   Genes: phoE or ompF or ompN or ompC

75. Deoxyguanosine transport via diffusion (extracellular to periplasm)
   Deoxyguanosine [extracellular space] ⇌ Deoxyguanosine [periplasm]
   Genes: phoE or ompF or ompN or ompC

76. Arbutin transport via diffusion (extracellular to periplasm)
   Arbutin [extracellular space] → Arbutin [periplasm]
   Genes: ompC or ompN or phoE or ompF

77. Decanoate transport via diffusion (extracellular to periplasm)
   Decanoate (n-C10:0) [extracellular space] ⇌ Decanoate (n-C10:0) [periplasm]
   Genes: phoE or ompF or ompN or ompC

78. Dihydroxyacetone transport via diffusion (extracellular to periplasm)
   Dihydroxyacetone [extracellular space] ⇌ Dihydroxyacetone [periplasm]
   Genes: phoE or ompF or ompN or ompC

79. DCMP transport via diffusion (extracellular to periplasm)
   DCMP [extracellular space] ⇌ DCMP [periplasm]
   Genes: phoE or ompF or ompN or ompC

80. L-arabinose transport via diffusion (extracellular to periplasm)
   L-Arabinose [extracellular space] ⇌ L-Arabinose [periplasm]
   Genes: phoE or ompF or ompN or ompC

81. Dopamine transport via diffusion (extracellular to periplasm)
   Dopamine [extracellular space] ⇌ Dopamine [periplasm]
   Genes: phoE or ompF or ompN or ompC

82. Doxorubicin transport via diffusion (extracellular to periplasm)
   Doxorubicin [extracellular space] ⇌ Doxorubicin [periplasm]
   Genes: ompN or ompC or ompF or phoE

83. D-serine transport via diffusion (extracellular to periplasm)
   D-Serine [extracellular space] ⇌ D-Serine [periplasm]
   Genes: phoE or ompF or ompN or ompC

84. DIMP transport via diffusion (extracellular to periplasm)
   DIMP C10H12N4O7P [extracellular space] ⇌ DIMP C10H12N4O7P [periplasm]
   Genes: phoE or ompF or ompN or ompC

85. Deoxyinosine transport via diffusion (extracellular to periplasm)
   Deoxyinosine [extracellular space] ⇌ Deoxyinosine [periplasm]
   Genes: phoE or ompF or ompN or ompC

86. DTMP transport via diffusion (extracellular to periplasm)
   DTMP [extracellular space] ⇌ DTMP [periplasm]
   Genes: phoE or ompF or ompN or ompC

87. DUMP transport via diffusion (extracellular to periplasm)
   DUMP [extracellular space] ⇌ DUMP [periplasm]
   Genes: phoE or ompF or ompN or ompC

88. L-arginine transport via diffusion (extracellular to periplasm)
   L-Arginine [extracellular space] ⇌ L-Arginine [periplasm]
   Genes: phoE or ompF or ompN or ompC

89. Dimethyl sulfoxide transport via diffusion (extracellular to periplasm)
   Dimethyl sulfoxide [extracellular space] ⇌ Dimethyl sulfoxide [periplasm]
   Genes: phoE or ompF or ompN or ompC

90. Dimethyl sulfide transport via diffusion (extracellular to periplasm)
   Dimethyl sulfide [extracellular space] ⇌ Dimethyl sulfide [periplasm]
   Genes: phoE or ompF or ompN or ompC

91. Ethanolamine transport via diffusion (extracellular)
   Ethanolamine [extracellular space] ⇌ Ethanolamine [periplasm]
   Genes: phoE or ompF or ompN or ompC

92. Ethanesulfonate transport via diffusion (extracellular to periplasm)
   Ethanesulfonate [extracellular space] ⇌ Ethanesulfonate [periplasm]
   Genes: phoE or ompF or ompN or ompC

93. Ethanol transport via diffusion (extracellular to periplasm)
   Ethanol [extracellular space] ⇌ Ethanol [periplasm]
   Genes: phoE or ompF or ompN or ompC

94. Fructose 6-phosphate transport via diffusion (extracellular to periplasm)
   D-Fructose 6-phosphate [extracellular space] ⇌ D-Fructose 6-phosphate [periplasm]
   Genes: phoE or ompF or ompN or ompC

95. Formate transport via diffusion (extracellular to periplasm)
   Formate [extracellular space] ⇌ Formate [periplasm]
   Genes: phoE or ompF or ompN or ompC

96. Fructoselysine transporter via diffusion (extracellular)
   Fructoselysine [extracellular space] ⇌ Fructoselysine [periplasm]
   Genes: phoE or ompF or ompN or ompC

97. D-fructuronate transport via diffusion (extracellular)
   D-Fructuronate [extracellular space] ⇌ D-Fructuronate [periplasm]
   Genes: phoE or ompF or ompN or ompC

98. D-fructose transport via diffusion (extracellular to periplasm)
   D-Fructose [extracellular space] ⇌ D-Fructose [periplasm]
   Genes: phoE or ompF or ompN or ompC

99. L-fucose transport via diffusion (extracellular to periplasm)
   L-Fucose [extracellular space] ⇌ L-Fucose [periplasm]
   Genes: phoE or ompF or ompN or ompC

100. Fumarate transport via diffusion (extracellular to periplasm)
   Fumarate [extracellular space] ⇌ Fumarate [periplasm]
   Genes: phoE or ompF or ompN or ompC

101. Fusidic acid transport via diffusion (extracellular to periplasm)
   Fusidic acid [extracellular space] ⇌ Fusidic acid [periplasm]
   Genes: ompN or ompC or ompF or phoE

102. D-glucose 1-phosphate transport via diffusion
   D-Glucose 1-phosphate [extracellular space] ⇌ D-Glucose 1-phosphate [periplasm]
   Genes: phoE or ompF or ompN or ompC

103. Formaldehyde transport via diffusion (extracellular to periplasm)
   Formaldehyde [extracellular space] ⇌ Formaldehyde [periplasm]
   Genes: phoE or ompF or ompN or ompC

104. Glycero-3-phosphocholine transport via diffusion (extracellular to periplasm)
   Sn-Glycero-3-phosphocholine [extracellular space] ⇌ Sn-Glycero-3-phosphocholine [periplasm]
   Genes: phoE or ompF or ompN or ompC

105. Glycero-3-phosphoethanolamine transport via diffusion (extracellular to periplasm)
   Sn-Glycero-3-phosphoethanolamine [extracellular space] ⇌ Sn-Glycero-3-phosphoethanolamine [periplasm]
   Genes: ompF or ompN or ompC or phoE

106. Glycerophoglycerol transport via diffusion (extracellular to periplasm)
   Glycerophosphoglycerol [extracellular space] ⇌ Glycerophosphoglycerol [periplasm]
   Genes: phoE or ompF or ompN or ompC

107. Glycero-3-phospho-1-inositol transport via diffusion (extracellular to periplasm)
   Sn-Glycero-3-phospho-1-inositol [extracellular space] ⇌ Sn-Glycero-3-phospho-1-inositol [periplasm]
   Genes: phoE or ompF or ompN or ompC

108. Glycerophosphserine transport via diffusion (extracellular to periplasm)
   Glycerophosphoserine [extracellular space] ⇌ Glycerophosphoserine [periplasm]
   Genes: phoE or ompF or ompN or ompC

109. Iron (II) transport via diffusion (extracellular to periplasm)
   Fe2+ [extracellular space] ⇌ Fe2+ [periplasm]
   Genes: phoE or ompF or ompN or ompC

110. Glucose 6-phosphate transport via diffusion (extracellular to periplasm)
   D-Glucose 6-phosphate [extracellular space] ⇌ D-Glucose 6-phosphate [periplasm]
   Genes: phoE or ompF or ompN or ompC

111. D-galactose 1-phosphate transport via diffusion (extracellular to periplasm)
   Alpha-D-Galactose 1-phosphate [extracellular space] ⇌ Alpha-D-Galactose 1-phosphate [periplasm]
   Genes: phoE or ompF or ompN or ompC

112. Beta D-galactose transport via diffusion (extracellular to periplasm)
   Beta D-Galactose [extracellular space] ⇌ Beta D-Galactose [periplasm]
   Genes: phoE or ompF or ompN or ompC

113. D-gluconate transport via diffusion (extracellular to periplasm)
   D-Gluconate [extracellular space] ⇌ D-Gluconate [periplasm]
   Genes: phoE or ompF or ompN or ompC

114. L-galactonate transport via diffusion (extracellular to periplasm)
   L-Galactonate [extracellular space] ⇌ L-Galactonate [periplasm]
   Genes: ompC or ompN or ompF or phoE

115. D-galactonate transport via diffusion (extracellular to periplasm)
   D-Galactonate [extracellular space] ⇌ D-Galactonate [periplasm]
   Genes: phoE or ompF or ompN or ompC

116. D-galactarte transport via diffusion (extracellular to periplasm)
   D-Galactarate [extracellular space] ⇌ D-Galactarate [periplasm]
   Genes: phoE or ompF or ompN or ompC

117. D-glucarate transport via diffusion (extracellular to periplasm)
   D-Glucarate [extracellular space] ⇌ D-Glucarate [periplasm]
   Genes: phoE or ompF or ompN or ompC

118. D-glucuronate 1-phosphate transport via diffusion (extracellular to periplasm)
   D-Glucuronate 1-phosphate [extracellular space] ⇌ D-Glucuronate 1-phosphate [periplasm]
   Genes: phoE or ompF or ompN or ompC

119. Galactitol transport via diffusion (extracellular to periplasm)
   Galactitol [extracellular space] ⇌ Galactitol [periplasm]
   Genes: phoE or ompF or ompN or ompC

120. D-glucuronat transport via diffusion (extracellular to periplasm)
   D-Glucuronate [extracellular space] ⇌ D-Glucuronate [periplasm]
   Genes: phoE or ompF or ompN or ompC

121. D-galacturonate transport via diffusion (extracellular to periplasm)
   D-Galacturonate [extracellular space] ⇌ D-Galacturonate [periplasm]
   Genes: phoE or ompF or ompN or ompC

122. Glucose transport via diffusion (extracellular to periplasm)
   D-Glucose [extracellular space] ⇌ D-Glucose [periplasm]
   Genes: phoE or ompF or ompN or ompC

123. L-glutamine transport via diffusion (extracellular to periplasm)
   L-Glutamine [extracellular space] ⇌ L-Glutamine [periplasm]
   Genes: phoE or ompF or ompN or ompC

124. D-galactose transport via diffusion (extracellular to periplasm)
   D-Galactose [extracellular space] ⇌ D-Galactose [periplasm]
   Genes: phoE or ompF or ompN or ompC

125. D-glucosamine 6-phosphate transport via diffusion (extracellular to periplasm)
   D-Glucosamine 6-phosphate [extracellular space] ⇌ D-Glucosamine 6-phosphate [periplasm]
   Genes: phoE or ompF or ompN or ompC

126. D-glucosamine transport via diffusion (extracellular to periplasm)
   D-Glucosamine [extracellular space] ⇌ D-Glucosamine [periplasm]
   Genes: phoE or ompF or ompN or ompC

127. Gamma-butyrobetaine transport via diffusion (extracellular to periplasm)
   Gamma-butyrobetaine [extracellular space] ⇌ Gamma-butyrobetaine [periplasm]
   Genes: phoE or ompF or ompN or ompC

128. L-glutamate transport via diffusion (extracellular to periplasm)
   L-Glutamate [extracellular space] ⇌ L-Glutamate [periplasm]
   Genes: phoE or ompF or ompN or ompC

129. Glyceraldehyde transport via diffusion (extracellular to periplasm)
   D-Glyceraldehyde [extracellular space] ⇌ D-Glyceraldehyde [periplasm]
   Genes: phoE or ompF or ompN or ompC

130. GDP transport via diffusion (extracellular to periplasm)
   GDP [extracellular space] ⇌ GDP [periplasm]
   Genes: ompN or ompC or ompF or phoE

131. Iron (III) transport via diffusion (extracellular to periplasm)
   Iron (Fe3+) [extracellular space] ⇌ Iron (Fe3+) [periplasm]
   Genes: phoE or ompF or ompN or ompC

132. Glycine betaine transport via diffusion (extracellular to periplasm)
   Glycine betaine [extracellular space] ⇌ Glycine betaine [periplasm]
   Genes: phoE or ompF or ompN or ompC

133. Glycerol-2-phosphate transport via diffusion (extracellular to periplasm)
   Glycerol 2-phosphate [extracellular space] ⇌ Glycerol 2-phosphate [periplasm]
   Genes: ompC or phoE or ompF or ompN

Subsystem: Transport, Outer Membrane Porin